TWEAK-Fn14 NF-kB signaling in myoblast fusion (Human)
Organism: Homo sapiens
Type: Gene Ontology causal activity model
Curated with GO AI HUB. Human orthologue model of the TWEAK-FN14-NF-kappaB-Myomixer/CXCL10 myoblast fusion axis, inferred by sequence similarity (ECO:0000250, GO_REF:0000024) from the mouse model gomodel:6ab067da00013918 (PMID:41927716).
Gene products: CXCL10, CXCR3, MYMX, NFKB2, RELB, TNFRSF12A, TNFSF12

Steps, upstream to downstream:
1. cytokine activity, enabled by TNFSF12 [sequence similarity: GO_REF:0000024]
   input: TNFRSF12A [GO_REF:0000024]
   occurs in: extracellular region [GO_REF:0000024]
   part of: non-canonical NF-kappaB signal transduction (part of positive regulation of myoblast fusion) [GO_REF:0000024]
   directly positively regulates (+) step 2 (TNFRSF12A transmembrane signaling receptor activity) [sequence similarity: GO_REF:0000024]

2. transmembrane signaling receptor activity, enabled by TNFRSF12A [sequence similarity: GO_REF:0000024]
   occurs in: plasma membrane (part of skeletal muscle myoblast) [GO_REF:0000024]
   part of: non-canonical NF-kappaB signal transduction (part of positive regulation of myoblast fusion) [GO_REF:0000024]
   indirectly positively regulates (+) step 6 (NF-kappaB complex DNA-binding transcription activator activity, RNA polymerase II-specific) [sequence similarity: GO_REF:0000024]; step 3 (RELB DNA-binding transcription activator activity, RNA polymerase II-specific) [sequence similarity: GO_REF:0000024]

3. DNA-binding transcription activator activity, RNA polymerase II-specific, enabled by RELB [sequence similarity: GO_REF:0000024]
   input: CXCL10 [GO_REF:0000024]
   occurs in: nucleus (part of skeletal muscle myoblast) [GO_REF:0000024]
   part of: non-canonical NF-kappaB signal transduction (part of positive regulation of myoblast fusion) [GO_REF:0000024]
   indirectly positively regulates (+) step 4 (CXCL10 chemokine activity) [sequence similarity: GO_REF:0000024]

4. chemokine activity, enabled by CXCL10 [direct assay: PMID 12782716]
   input: CXCR3 [GO_REF:0000024]
   occurs in: extracellular region [PMID 20041150]
   part of: myoblast migration (part of positive regulation of myoblast fusion) [GO_REF:0000024]
   directly positively regulates (+) step 5 (CXCR3 C-X-C chemokine receptor activity) [sequence similarity: GO_REF:0000024]

5. C-X-C chemokine receptor activity, enabled by CXCR3 [sequence similarity: GO_REF:0000024]
   occurs in: plasma membrane (part of skeletal muscle myoblast) [PMID 12782716]
   part of: myoblast migration (part of positive regulation of myoblast fusion) [GO_REF:0000024]

6. DNA-binding transcription activator activity, RNA polymerase II-specific, enabled by NF-kappaB complex (made of NFKB2, RELB) [sequence similarity: GO_REF:0000024]
   input: MYMX [GO_REF:0000024]
   occurs in: nucleus (part of skeletal muscle myoblast) [GO_REF:0000024]
   part of: non-canonical NF-kappaB signal transduction (part of positive regulation of myoblast fusion) [GO_REF:0000024]
   indirectly positively regulates (+) step 7 (MYMX fusogenic activity) [sequence similarity: GO_REF:0000024]

7. fusogenic activity, enabled by MYMX [sequence similarity: GO_REF:0000024]
   occurs in: plasma membrane (part of skeletal muscle myoblast) [GO_REF:0000024]
   part of: myoblast fusion (part of skeletal muscle tissue regeneration) [GO_REF:0000024]